Organism: Burkholderia xenovorans LB400
Source: RegPrecise 3
Regulator type: Transcription factor
Regulation mode: activator
Size: 21 genes in 8 operons
Method: comparative genomics reconstruction; positions are relative to the first gene's start codon

Regulated operons:
Operon cadA
  Site: ACCTTGTAGTGGCTTCAAGGT at -353 (score 6)
  cadA (Bxe_A4439): Lead, cadmium, zinc and mercury transporting ATPase (EC 3.6.3.3)
Operon czcD-lspA-tnpA
  Site: ACCTTATAGTAGCTTTATAGT at -61 (score 5.5)
  czcD (Bxe_C0391): Co/Zn/Cd efflux protein
  lspA (Bxe_C0390): Lipoprotein signal peptidase (EC 3.4.23.36)
  tnpA (Bxe_C0389): Transposase
Operon czcD-lspA-tnpA
  Site: ACCTTATAGTAGCTTTATAGT at -61 (score 5.5)
  czcD (Bxe_A1104): Co/Zn/Cd efflux protein
  lspA (Bxe_A1105): Lipoprotein signal peptidase (EC 3.4.23.36)
  tnpA (Bxe_A1106): Transposase
Operon czcD-lspA-tnpA
  Site: ACCTTATAGTAGCTTTATAGT at -61 (score 5.5)
  czcD (Bxe_A2903): Co/Zn/Cd efflux protein
  lspA (Bxe_A2904): Lipoprotein signal peptidase (EC 3.4.23.36)
  tnpA (Bxe_A2905): Transposase
Operon czcD-lspA
  Site: ACCTTATAGTAGCTTTATAGT at -61 (score 5.5)
  czcD (Bxe_A1118): Co/Zn/Cd efflux protein
  lspA (Bxe_A1119): Lipoprotein signal peptidase (EC 3.4.23.36)
Operon czcD-lspA-tnpA
  Site: ACCTTATAGTAGCTTTATAGT at -61 (score 5.5)
  czcD (Bxe_B2911): Co/Zn/Cd efflux protein
  lspA (Bxe_B2910): Lipoprotein signal peptidase (EC 3.4.23.36)
  tnpA (Bxe_B2909): Transposase
Operon czcD-lspA-tnpA
  Site: ACCTTATAGTAGCTTTATAGT at -61 (score 5.5)
  czcD (Bxe_C0883): Co/Zn/Cd efflux protein
  lspA (Bxe_C0884): Lipoprotein signal peptidase (EC 3.4.23.36)
  tnpA (Bxe_C0885): Transposase
Operon czcD-lspA-tnpA
  Site: ACCTTATAGTAGCTTTATAGT at -61 (score 5.5)
  czcD (Bxe_B1605): Co/Zn/Cd efflux protein
  lspA (Bxe_B1606): Lipoprotein signal peptidase (EC 3.4.23.36)
  tnpA (Bxe_B1607): Transposase

Regulon: CadR-PbrR regulon
Biological process: Lead resistance; Cadmium resistance
Effector: Lead ion, (Pb2+); Cadmium, ion (Cd2+)
Regulator family: MerR
Regulator locus tag: Bxe_A4438, Bxe_B2912, Bxe_B1604, Bxe_C0392, Bxe_C0882, Bxe_A2902, Bxe_A1117, Bxe_A1103
Regulog: CadR-PbrR - Burkholderia
